Connecting piece;Cytosol;End piece;Mid piece;Principal piece
Organism: Homo sapiens
Source: HPA subcellular, main location

Members (2):
NDRG1, SPMIP9